Organism: Yersinia pestis (strain Pestoides F)

Member: 8-amino-7-oxononanoate synthase, gene bioF (YPDSF_2545), UniProt A4TNQ5, EC 2.3.1.47
  6-carboxyhexanoyl-[ACP] + L-alanine + H(+) = (8S)-8-amino-7-oxononanoate + holo-[ACP] + CO2 [RHEA:42288]
  Cofactors: pyridoxal 5'-phosphate
  Function: Catalyzes the decarboxylative condensation of pimeloyl-[acyl-carrier protein] and L-alanine to produce 8-amino-7-oxononanoate (AON), [acyl-carrier protein], and carbon dioxide.
  Evidence for the pathway: by sequence model

Sub-pathway: biotin from 7,8-diaminononanoate
Step 2 of 2: Biotin synthase, gene bioB (YPDSF_2546), UniProt A4TNQ6, EC 2.8.1.6
  (4R,5S)-dethiobiotin + (sulfur carrier)-SH + 2 reduced [2Fe-2S]-[ferredoxin] + 2 S-adenosyl-L-methionine = (sulfur carrier)-H + biotin + 2 5'-deoxyadenosine + 2 L-methionine + 2 oxidized [2Fe-2S]-[ferredoxin] [RHEA:22060]
  Cofactors: [4Fe-4S] cluster, [2Fe-2S] cluster
  Function: Catalyzes the conversion of dethiobiotin (DTB) to biotin by the insertion of a sulfur atom into dethiobiotin via a radical-based mechanism.
  Evidence for the pathway: by sequence model

Pathway: biotin biosynthesis (cofactor biosynthesis) in Yersinia pestis (strain Pestoides F).
